Organism: Homo sapiens
General function: Involved in cAMP-dependent protein kinase inhibitor activity
Specific function: Extremely potent competitive inhibitor of cAMP-dependent protein kinase activity, this protein interacts with the catalytic subunit of the enzyme after the cAMP-induced dissociation of its regulatory chains
Domains: PKI (PF02827)

Associated metabolites
Cyclic AMP

Gene Ontology
Function: kinase inhibitor activity; enzyme inhibitor activity; enzyme regulator activity; protein kinase inhibitor activity; protein serine/threonine kinase inhibitor activity; camp-dependent protein kinase inhibitor activity
Process: regulation of cellular metabolic process; regulation of phosphorus metabolic process; regulation of phosphate metabolic process; regulation of phosphorylation; regulation of kinase activity; negative regulation of kinase activity; negative regulation of protein kinase activity; regulation of metabolic process; regulation of biological process; biological regulation

References
PMID 14574404, PMID 14702039, PMID 15489334, PMID 10880337

Protein: cAMP-dependent protein kinase inhibitor beta (gene PKIB, UniProt Q9C010, HMDBP08134, locus 6q22.31); also called PKI-beta